# NE58062
Type: synthetic organic

Targets:
farnesyl diphosphate synthase [FDPS] (inhibitor, inhibition; pIC50 6.3; human; PMID 18327899)
farnesyl diphosphate synthase [FDPS] (inhibitor, inhibition; pKi 9.0; human; PMID 18327899)
farnesyl diphosphate synthase [FDPS] (inhibitor, inhibition; pKi 7.1; human; PMID 18327899)
farnesyl diphosphate synthase [FDPS] (inhibitor, inhibition; pIC50 8.0; human; PMID 18327899)